2-hydroxyphenylacetic acid
Homo sapiens, Comparative Toxicogenomics Database, MeSH C005756

Interactions in context:
- [CYP1A2 protein results in increased metabolism of coumarin] which results in increased abundance of 2-hydroxyphenylacetic acid (PMID 34334558)
- [CYP2E1 protein results in increased metabolism of coumarin] which results in increased abundance of 2-hydroxyphenylacetic acid (PMID 34334558)
